Relations of Homo sapiens ILDR1 in Comparative Toxicogenomics Database, through Pathway Commons
This database curates links between chemicals and genes. Its gene-to-gene pairs are inferred by rule, often only because both genes are linked to the same chemical, so the cited papers may not show a direct effect.

ILDR1 has its expression controlled by INS [PMID 28628672]; TGFB1 [PMID 30165855].
ILDR1 is affected by 17beta-estradiol [PMID 30165855]; 3-isobutyl-1-methyl-7H-xanthine [PMID 28628672]; 4,4'-sulfonyldiphenol [PMID 28628672]; N(alpha)-methyl-L-tryptophan [PMID 31054353]; S-(1,2-dichlorovinyl)-L-cysteine [PMID 35811015]; Vincristine [PMID 23649840]; aflatoxin B1 [PMID 27153756]; benzo[a]pyrene [PMID 27901495]; bisphenol A [PMID 28628672, 32156529, 36232920]; calcitriol [PMID 16002434]; dexamethasone [PMID 28628672]; ethyl methanesulfonate [PMID 23649840]; formaldehyde [PMID 23649840]; indometacin [PMID 28628672]; lipopolysaccharide [PMID 35811015]; methyl methanesulfonate [PMID 23649840]; paraoxon [PMID 24413757]; trichostatin A [PMID 24935251].